Reaction: oxidized [electron-transfer flavoprotein] (MNXM1090203) + glutaryl-CoA (MNXM1104451) = reduced [electron-transfer flavoprotein] (MNXM1090204) + (2E)-butenoyl-CoA (MNXM1363936) + CO2 (MNXM13)
Not balanced or not checked.
Compounds:
- oxidized [electron-transfer flavoprotein] (MNXM1090203; rheaG:10685)
- glutaryl-CoA (MNXM1104451; chebi:57378), C26H37N7O19P3S, charge -5, SMILES CC(C)(COP(=O)([O-])OP(=O)([O-])OC[C@H]1O[C@@H](N2C=NC3=C2N=CN=C3N)[C@H](O)[C@@H]1OP(=O)([O-])[O-])[C@@H](O)C(=O)NCCC(=O)NCCSC(=O)CCCC(=O)[O-]
- reduced [electron-transfer flavoprotein] (MNXM1090204; rheaG:10686)
- (2E)-butenoyl-CoA (MNXM1363936; chebi:57332), C25H36N7O17P3S, charge -4, SMILES C/C=C/C(=O)SCCNC(=O)CCNC(=O)[C@H](O)C(C)(C)COP(=O)([O-])OP(=O)([O-])OC[C@H]1O[C@@H](N2C=NC3=C2N=CN=C3N)[C@H](O)[C@@H]1OP(=O)([O-])[O-]
- CO2 (MNXM13; chebi:16526), CO2, charge 0, SMILES O=C=O

The same reaction in each source database:
- Rhea: glutaryl-CoA + oxidized [electron-transfer flavoprotein] + 2 H(+) = (2E)-butenoyl-CoA + reduced [electron-transfer flavoprotein] + CO2

Names: glutaryl-CoA dehydrogenase (ETF)
EC numbers: 1.3.8.6 (glutaryl-CoA dehydrogenase (ETF))
Source identifiers: Rhea 13389
MetaNetX MNXR165595
